Reaction: 11-cis-retinal (MNXM1364166) + H(+) (MNXM1) + O2 (MNXM735438) + NADPH (MNXM738702) = 4-OH-9-cis-retinal (MNXM164317) + NADP(+) (MNXM5) + H2O (WATER)
Mass and charge balanced.
Compounds:
- 11-cis-retinal (MNXM1364166; chebi:16066), C20H28O, charge 0, SMILES CC1=C(/C=C/C(C)=C/C=C\C(C)=C\C=O)C(C)(C)CCC1
- H(+) (MNXM1; mnx:PROTON), H, charge 1, SMILES [H+]
- O2 (MNXM735438; chebi:15379), O2, charge 0, SMILES O=O
- NADPH (MNXM738702; chebi:57783), C21H26N7O17P3, charge -4, SMILES NC(=O)C1=CN([C@@H]2O[C@H](COP(=O)([O-])OP(=O)([O-])OC[C@H]3O[C@@H](N4C=NC5=C4N=CN=C5N)[C@H](OP(=O)([O-])[O-])[C@@H]3O)[C@@H](O)[C@H]2O)C=CC1
- 4-OH-9-cis-retinal (MNXM164317; biggM:CE5592), C20H28O2, charge 0, SMILES CC(=CC=O)/C=C/C=C(C)\C=C\C1=C(C)C(O)CCC1(C)C
- NADP(+) (MNXM5; chebi:58349), C21H25N7O17P3, charge -3, SMILES NC(=O)C1=CC=C[N+]([C@@H]2O[C@H](COP(=O)([O-])OP(=O)([O-])OC[C@H]3O[C@@H](N4C=NC5=C4N=CN=C5N)[C@H](OP(=O)([O-])[O-])[C@@H]3O)[C@@H](O)[C@H]2O)=C1
- H2O (WATER; mnx:WATER), H2O, charge 0, SMILES [H]O[H]

The same reaction in each source database:
- BiGG: H2O H2O + Nicotinamide adenine dinucleotide phosphate + 4-OH-9-cis-retinal = H+ + Nicotinamide adenine dinucleotide phosphate - reduced + O2 O2 + 11-cis-Retinal
- VMH: O2 + h + Nicotinamide adenine dinucleotide phosphate - reduced + 11-cis-retinal => Water + Nicotinamide adenine dinucleotide phosphate + 4-OH-9-cis-retinal

Names: RE1905

Source identifiers: BiGG RE1905C, VMH RE1905C
MetaNetX MNXR103567
